Simplified model of the sugar, organic acid and VOCs metabolic pathway
Characterization of the aroma and flavor profiles of guava fruit (Psidium guajava) during developing by HS-SPME-GC/MS and RNA sequencing. Jie Zhang, et al. Food Chem (Oxf). 2024 Dec 30;9(NA). PMC11583725, F7

The simplified model of the sugar, organic acid and VOCs metabolic pathway. Grids in heatmap indicate the gene expression levels in each sample

Candidate Homo sapiens genes, from OCR of the figure and alias matching: CTSL, NLN, MSX2, MBTPS1, MBTPS2
